Organisms with evidence: Arabidopsis thaliana, Pseudomonas aeruginosa, Vibrio cholerae, Bacillus subtilis, Escherichia coli str. K-12 substr. MG1655, Yersinia enterocolitica, Catharanthus roseus, Escherichia coli IHE3034, Pseudomonas entomophila L48, Acinetobacter baumannii, Pseudomonas syringae pv. syringae
Source: MetaCyc
The source copy stores no step order; order and directions below are inferred from shared metabolites.

Steps:
1. chorismate <=> isochorismate (EC 5.4.4.2)
   enzyme: isochorismate synthase [Arabidopsis thaliana], encoded by ICS1 (At1g74710); located in chloroplast
   enzyme: isochorismate synthase [Pseudomonas aeruginosa], encoded by pchA (PA4231)
   enzyme: vibriobactin-specific isochorismate synthase [Vibrio cholerae], encoded by vibC (VC_0773)
   enzyme: isochorismate synthase [Bacillus subtilis], encoded by menF (BSU30830), dhbC (BSU31990)
   enzyme: isochorismate synthase, gene not recorded; cofactors: Mg2+
   enzyme: isochorismate synthase [Escherichia coli], encoded by entC (b0593); cofactors: Mg2+
   enzyme: isochorismate synthase [Escherichia coli], encoded by menF (b2265); cofactors: Mg2+; inhibited by N-ethylmaleimide, 2-mercaptoethanol, L-dithiothreitol; located in cytosol
   enzyme: isochorismate synthase [Yersinia enterocolitica], encoded by irp9 (Q9X9I8)
   enzyme: isochorismate synthase [Catharanthus roseus], encoded by ICS
2. H2O + isochorismate => pyruvate + (2S,3S)-2,3-dihydroxy-2,3-dihydrobenzoate (EC 3.3.2.1)
   enzyme: isochorismatase, gene not recorded (protein holo EntB)
   enzyme: isochorismatase [Bacillus subtilis], encoded by dhbB (BSU31970)
   enzyme: vibriobactin-specific isochorismatase, gene not recorded (protein holo-[VibB protein monomer])
   enzyme: isochorismatase [Vibrio cholerae], encoded by vibB
   enzyme: isochorismatase [Escherichia coli], encoded by entB; located in cytosol, inner membrane (sensu Gram-negative Bacteria)
3. (2S,3S)-2,3-dihydroxy-2,3-dihydrobenzoate + NAD+ => 2,3-dihydroxybenzoate + NADH + H+ (EC 1.3.1.28)
   enzyme: 2,3-dihydro-2,3-dihydroxybenzoate dehydrogenase [Escherichia coli], encoded by entA (b0596); located in cytosol
   enzyme: 2,3-dihydro-2,3-dihydroxybenzoate dehydrogenase [Vibrio cholerae], encoded by vibA (VC_0774)
   enzyme: 2,3-dihydro-2,3-dihydroxybenzoate dehydrogenase [Bacillus subtilis], encoded by dhbA (BSU32000)
4. ATP + 2,3-dihydroxybenzoate + H+ => (2,3-dihydroxybenzoyl)adenylate + diphosphate (EC 2.7.7.58)
   enzyme: (2,3-dihydroxybenzoyl)adenylate synthase [Vibrio cholerae], encoded by vibE (VC_0772)
5. (2,3-dihydroxybenzoyl)adenylate + a holo-[DhbB aryl-carrier protein] => a 2,3-dihydroxybenzoyl-[DhbB aryl-carrier protein] + AMP + H+
   enzyme: 2,3-dihydroxybenzoate-[DhbB aryl-carrier protein] ligase [Bacillus subtilis], encoded by dhbE (BSU31980)
   follows step 8
6. glycine + ATP => (glycyl)adenylate + diphosphate
   enzyme: holo-[DhbF non-ribosomal peptide synthase] [Bacillus subtilis], encoded by dhbF
   enzyme: holo-[DhbF non-ribosomal peptide synthase] [Escherichia coli IHE3034], encoded by clbJ (Q0P7K0)
7. (glycyl)adenylate + a [DhbF non-ribosomal peptide synthase] => a glycyl-[DhbF non-ribosomal peptide synthase] + AMP
   enzyme: holo-[DhbF non-ribosomal peptide synthase] [Bacillus subtilis], encoded by dhbF
   follows step 12, 11
8. a 2,3-dihydroxybenzoyl-[DhbB aryl-carrier protein] + a glycyl-[DhbF non-ribosomal peptide synthase] => a 2,3-dihydroxybenzoyl-glycyl-[DhbF non-ribosomal peptide synthase] + a holo-[DhbB aryl-carrier protein] + H+ (EC 2.3.1.-)
   enzyme: 2,3-dihydroxybenzoyl-[DhbB]:glycyl-[DhbB] 2,3-dihydroxybenzoyltransferase, gene not recorded (protein holo-[DhbF non-ribosomal peptide synthase])
   enzyme: 2,3-dihydroxybenzoyl-[DhbB]:glycyl-[DhbB] 2,3-dihydroxybenzoyltransferase [Bacillus subtilis], encoded by dhbF
   follows step 5
9. L-threonine + ATP + H+ => (L-threonyl)adenylate + diphosphate
   enzyme: holo-[DhbF non-ribosomal peptide synthase] [Bacillus subtilis], encoded by dhbF
   enzyme: holo-[DhbF non-ribosomal peptide synthase] [Pseudomonas entomophila], encoded by pmsD (PSEEN2503)
   enzyme: holo-[DhbF non-ribosomal peptide synthase] [Acinetobacter baumannii], encoded by basA (A0A0D5YF58)
   enzyme: holo-[DhbF non-ribosomal peptide synthase] [Pseudomonas syringae], encoded by syrB1 (Q52400)
10. (L-threonyl)adenylate + a [DhbF non-ribosomal peptide synthase] => an L-threonyl-[DhbF non-ribosomal peptide synthase] + AMP + H+
   enzyme: holo-[DhbF non-ribosomal peptide synthase] [Bacillus subtilis], encoded by dhbF
   follows step 12, 11
11. a 2,3-dihydroxybenzoyl-glycyl-[DhbF non-ribosomal peptide synthase] + an L-threonyl-[DhbF non-ribosomal peptide synthase] => a 2,3-dihydroxybenzoyl-glycyl-L-arginyl-[DhbF non-ribosomal peptide synthase] + a [DhbF non-ribosomal peptide synthase] + H+ (EC 2.3.1.-)
   enzyme: 2,3-dihydroxybenzoylglycyl[DhbB]:L-threonyl-[DhbB] 2,3-dihydroxybenzoylglycyltransferase, gene not recorded (protein holo-[DhbF non-ribosomal peptide synthase])
   enzyme: 2,3-dihydroxybenzoylglycyl[DhbB]:L-threonyl-[DhbB] 2,3-dihydroxybenzoylglycyltransferase [Bacillus subtilis], encoded by dhbF
   follows step 8
12. 3 2,3-dihydroxybenzoyl-glycyl-L-arginyl-[DhbF non-ribosomal peptide synthase] => bacillibactin + 3 [DhbF non-ribosomal peptide synthase] (EC 2.3.1.-)
   enzyme: bacillibactin synthase, gene not recorded (protein holo-[DhbF non-ribosomal peptide synthase])
   enzyme: bacillibactin synthase [Bacillus subtilis], encoded by dhbF

Genes (21): ICS1, pchA, vibC, menF, entC, dhbC, irp9, ICS, dhbB, vibB, entB, entA, vibA, dhbA, vibE, dhbE, dhbF, clbJ, pmsD, basA, syrB1

The pathway described above is: bacillibactin biosynthesis

Identifier: PWY-5903
Pathway class: Siderophore and Metallophore Biosynthesis
Sub-pathways: 2,3-dihydroxybenzoate biosynthesis
Linked pathways: chorismate -> chorismate biosynthesis I
Expected taxonomic range: Bacilli
